Text mining of the figure suggests these Homo sapiens genes: PHLPP1, PTEN, TH, PTPN13, MEIS2

Caption: Different subcellular localizations and key actions of calpain-1 and calpain-2 in neurons. (A) Subcellular localization of calpain-1. Calpain-1 is downstream of synaptic NMDA receptors and is in a complex of proteins linked to PSD-95, which includes PHLPP1 and NOS. By cleaving PHLPP1, calpain-1 activation results in ERK and Akt activation, which are both involved in synaptic plasticity and in neuronal survival. (B) Subcellular localization and major actions of calpain-2. Calpain-2 is downstream of extrasynaptic NMDA receptors and is in a complex of proteins linked to PTPN13, which includes PTEN. Calpain-2 activation results in the cleavage of PTEN and of PTPN13, leading to stimulation of dendritic protein synthesis and c-Abl activation. This pathway is involved in both synaptic plasticity and in neurodegeneration. Calpain-2 also cleaves MEIS2, leading to reduced neurogenesis
Paper: Calpain-1 and Calpain-2 in the Brain: What Have We Learned from 45 Years of Research?. Michel Baudry, et al. Cells. 2025 Sep;14(17). PMC12427732, F2
Pathway figure: Different subcellular localizations and key actions of calpain-1 and calpain-2 in neurons
